# NELFE (negative elongation factor complex member E)

Organism: Homo sapiens
Source: PhosphoSitePlus regulatory sites

Modified sites with a known effect (4):
- S49 phosphorylation: SQGGVKRsLSEQPVM | function: molecular association, regulation | process: transcription, induced | protein binding: 14-3-3 epsilon (induced) | note: dissociation of the NELF complex from chromatin, which is accompanied by RNA polymerase II elongation | PMID 29523821
- S51 phosphorylation: GGVKRSLsEQPVMDT | function: molecular association, regulation | process: transcription, induced | protein binding: 14-3-3 epsilon (induced) | note: dissociation of the NELF complex from chromatin, which is accompanied by RNA polymerase II elongation | PMID 29523821
- S115 phosphorylation: QPFQRSIsADDDLQE | function: molecular association, regulation | process: transcription, induced | protein binding: 14-3-3 epsilon (induced) | note: dissociation of the NELF complex from chromatin, which is accompanied by RNA polymerase II elongation | PMID 29523821
- S251 phosphorylation: GPFRRSDsFPERRAP | function: molecular association, regulation | process: transcription, induced | protein binding: 14-3-3 epsilon (induced) | note: dissociation of the NELF complex from chromatin, which is accompanied by RNA polymerase II elongation | PMID 29523821

Protein type: Mitochondrial; Transcription, coactivator/corepressor
UniProt: P18615
